Organism: Bos taurus
Type: enzyme
General function: Involved in calcium ion binding

Associated metabolites:
Calcium

Protein: PCDHGB4 protein (gene PCDHGB4, UniProt A6QNV3, BMDBP02829)